saikosaponin D
Cricetulus griseus, Comparative Toxicogenomics Database, MeSH C025759

Saikosaponin D results in decreased activity of protein:
- SLCO1B1 (PMID 38761881)
